Text mining of the figure suggests these Homo sapiens genes: NPC2, NPC1, LDLR

Caption: Receptor-mediated endocytic pathway in nonpolarized mammalian cells. The main pathways following clathrin-mediated endocytosis are illustrated. The pH of various organelles and the kinetics of passage between organelles are shown. LDL and transferrin and their receptors are shown as examples. (Inset) Cholesterol, produced by hydrolysis of cholesteryl esters by lysosomal acid lipase, binds to NPC2 and then NPC1 as part of the mechanism to facilitate cholesterol exit from the digestive organelles.
Paper: Role of Endosomes and Lysosomes in Human Disease. Frederick R. Maxfield. Cold Spring Harb Perspect Biol. 2014 May;6(5):a016931. PMC3996470, Figure 1
Pathway figure: Receptor-mediated endocytic pathway in nonpolarized mammalian cells
